SynGO synapse annotation of Rab6b
Organism: Rattus norvegicus
Type: Gene Ontology causal activity model
Rationale: Quantitative mass spectrometry and immunoblotting of highly purified synaptic vesicles from the rat brain indicate that Rab6b copurifies with synaptic vesicles. The SV/homogenate enrichment ratios of Rab6A and 6B are 1.68 (WB) and 2.59 and 3.37 (iTRAQ), respectively in the Pavlos paper. However, no co-localisation of either rabs with synaptophysin puncta was observed (Table 1). I used the term co-purify rather than enrichment to more strictly distinguish if a protein is just present in a biochemical fractionation versus if additional evidence is available to support that it is also spatially present or enriched in the SVs by microscopic methods.. Experimental description: Legend to Figure 2 "Enrichment profiles of Rab GTPases on purified SVs isolated from rat brain homogenates, determined by quantitative immunoblotting"

Annotated activities:
1. activity of Rab6b [cell fractionation, cell-free assay, immunodetection assay, mass spectrometry, qualitative western immunoblotting: PMID 20926670]
   occurs in: presynapse (part of cerebral hemisphere) [PMID 20926670]

Gene products: Rab6b